Reaction class: C1y-C4a:O2x-*:C1y+O1a-C1c+O4a; C1y-C4a:O2x-*:C1y+O2x-C1c+O4a; O2x-O1a:C1y-*:C8y-C8y; O2x-O4a:C1y-*:C1y-C4a
KEGG reaction class RC02529 (atom-type changes at the reaction centre, the different atoms and the matched atoms)

Substrate-product pairs
* Aflatoxin B1 diol / Aflatoxin B1 dialdehyde

Reactions
* Aflatoxin B1 diol <=> Aflatoxin B1 dialdehyde (R09411)
